MIBiG BGC0003256: Yatakemycin

Organism: Streptomyces sp. TP-A0356 (NCBI taxon 1359208)
Biosynthetic class: other (benzodipyrrole natural products)
Locus: JF429418.1, positions 1-35805. Evidence linking the locus to the compound: Knock-out studies [doi:10.1021/ja211098r]; Knock-out studies [doi:10.1002/anie.202522109]; Enzymatic assays [doi:10.1002/anie.202522109]
Annotation: completeness complete, quality questionable.

Compounds
Yatakemycin: C35H29N5O8S, 679.1737 Da; SMILES COC1=C(O)C=C2C=C(C(=O)N3C[C@H]4C[C@@]45C3=CC(=O)C3=C5C=C(C(=O)N4CCC5=C6C=C(C(=O)SC)NC6=C(OC)C(O)=C54)N3)NC2=C1; structure evidence: Other (heterologous expression) [doi:10.1021/ja211098r]; NMR [doi:10.1021/ja211098r]; MS/MS [doi:10.1021/ja211098r]; database ids npatlas:NPA001250

References: doi:10.1021/ja211098r, doi:10.1002/anie.202522109